ARHGAP23: pathway-derived functional interactions
Reactome functional interaction network. Organism: Homo sapiens.

ARHGAP23 acts on [catalysis] RAC1, RHOA.